Organism: Homo sapiens

Regulation collected from pathway and interaction resources:
- ATM (Serine-protein kinase ATM) acts on [this gene product] [SPIKE; PMID 17525332]
- Binding partners, no direction known: BEND7 [HuRI, IntAct; PMID 25416956, 32296183]; CEP70 [HuRI, IntAct; PMID 25416956, 32296183]; RBM39 [HuRI, IntAct; PMID 25416956, 32296183]; RNPS1 [HINT, HuRI, IntAct; PMID 33961781, 32296183]; SDCBP [HuRI, IntAct; PMID 25416956, 32296183]; SDCBP2 [HuRI, IntAct; PMID 25416956, 32296183]; STAC3 [HuRI, IntAct; PMID 25416956, 32296183]; THAP1 [HuRI, IntAct; PMID 25416956, 32296183]; ZNF317 [HuRI, IntAct; PMID 25416956, 31515488, 32296183]

Intercellular roles and location: intracellular

Target: NKAPD1
Identifier: Q6ZUT1
Protein name: Uncharacterized protein NKAPD1